SNR39 (SGD:S000007302)
GO-CAM causal activity model. Organism: Saccharomyces cerevisiae S288C.

Annotated activities:
- SNR39 acts in rRNA methylation [PMID 8674114]
- SNR39 has rRNA 2'-O-ribose methylation guide activity [PMID 8674114]
Other statements:
- SNR39 (located in nucleolus) [PMID 8674114]
- SNR39 (part of box C/D methylation guide snoRNP complex) [PMID 10733567]